# arginine racemase
KEGG reaction R00567

## Equation
L-Arginine <=> D-Arginine

## Compounds
- L-Arginine (C00062, C6H14N4O2)
- D-Arginine (C00792, C6H14N4O2)

## Substrate-product pairs
- L-Arginine / D-Arginine (RC00302)

## Pathways
- D-Amino acid metabolism (map00470)
- Metabolic pathways (map01100)

## Enzymes
- amino-acid racemase (EC 5.1.1.10)
- arginine racemase (EC 5.1.1.9)

## Orthologs
- amino-acid racemase (racX, ygeA, K25316): E. coli ygeA
- amino-acid racemase (alr, bsrV, K25317)

## Cross-references
- RHEA: 18072
